# 16S rRNA (cytosine1407-C5)-methyltransferase
KEGG ortholog K11392
Symbol: rsmF
EC: 2.1.1.178

## Functional classification
* KEGG Orthology (KO) > Brite Hierarchies > Protein families: genetic information processing > Ribosome biogenesis
* Enzymes > 2. Transferases > 2.1  Transferring one-carbon groups > 2.1.1  Methyltransferases > 2.1.1.178  16S rRNA (cytosine1407-C5)-methyltransferase
* Ribosome biogenesis > Prokaryotic type > rRNA modification factors > 16S rRNA modification factors

## Genes in model organisms
* Escherichia coli K-12 MG1655: rsmF

## Cross-references
* COG: COG0144
* GO: 0009383

## References
* Andersen NM and Douthwaite S. YebU is a m5C methyltransferase specific for 16 S rRNA nucleotide 1407. J Mol Biol 359:777-86 (2006) PMID:16678201
